A KEGG ortholog group

[Functional classification]
- KEGG Orthology (KO) > Not Included in Pathway or Brite > Unclassified: metabolism > Enzymes with EC numbers
- Enzymes > 2. Transferases > 2.3  Acyltransferases > 2.3.2  Aminoacyltransferases > 2.3.2.13  protein-glutamine gamma-glutamyltransferase

This ortholog is transglutaminase 4.
KEGG ortholog K05621
Symbol: TGM4
EC: 2.3.2.13

[Genes in model organisms]
- Homo sapiens (human): TGM4
- Mus musculus (house mouse): Tgm4
- Rattus norvegicus (rat): Tgm4

[Cross-references]
- GO: 0003810

[References]
- Tseng HC et al. Purification and identification of transglutaminase from mouse coagulating gland and its cross-linking activity among seminal vesicle secretion proteins. J Chromatogr B Analyt Technol Biomed Life Sci 876:198-202 (2008) doi:10.1016/j.jchromb.2008.10.041
